CAZyme families acting on beta-glucan;beta-mannan;cellulose;xylan

Family to substrate map curated by dbCAN from CAZy.

CBM85: Created after Fredriksen et al. (2019) PMID=30635385; binds to a broad range of glycans (cellulose, glucuronoxylan, b-1,3-1,4-glucan and glucomannan); acts on glycans (cellulose, glucuronoxylan, b-1,3-1,4-glucan and glucomannan)